Ortholog: Kirrel/Neph family protein
KEGG ortholog K25874
Symbol: KIRREL, NEPH

[Pathways]
  IgSF CAM signaling (map04517)

[Diseases]
  Autosomal dominant intellectual developmental disorder (H00773)
  Nephrotic syndrome (H01657)

[Functional classification]
  KEGG Orthology (KO) > Brite Hierarchies > Protein families: signaling and cellular processes > Cell adhesion molecules
  Cell adhesion molecules > Immunoglobulin superfamily > Kirrel/Neph family

[Genes in model organisms]
  Homo sapiens (human): KIRREL1, KIRREL2, KIRREL3
  Mus musculus (house mouse): Kirrel1, Kirrel2, Kirrel3
  Drosophila melanogaster (fruit fly): kirre, rst
  Caenorhabditis elegans (nematode): syg-1
  Rattus norvegicus (rat): Kirrel2, Kirrel1, Kirrel3
  Danio rerio (zebrafish): kirrel1b, kirrel1a, kirrel2, kirrel3a, kirrel3b

[References]
  Donoviel DB et al. Proteinuria and perinatal lethality in mice lacking NEPH1, a novel protein with homology to NEPHRIN. Mol Cell Biol 21:4829-36 (2001) doi:10.1128/MCB.21.14.4829-4836.2001
  Sun C et al. Kirrel2, a novel immunoglobulin superfamily gene expressed primarily in beta cells of the pancreatic islets. Genomics 82:130-42 (2003) doi:10.1016/s0888-7543(03)00110-1
  Durcan PJ et al. Identification of novel Kirrel3 gene splice variants in adult human skeletal muscle. BMC Physiol 14:11 (2014) doi:10.1186/s12899-014-0011-3
